A biosynthetic gene cluster
Organism: Aspergillus nidulans  FSGC A1145 (NCBI taxon 162425)
Biosynthetic class: NRPS, Type I
Locus: AY223812.1, positions 1-19160. Evidence linking the locus to the compound: In vitro expression [doi:10.1038/s41467-023-38484-8]
Annotation: completeness partial, quality high, entry pending.

Genes, in cluster order
- sidC (AAP56239.1; 4793 aa, + strand): peptide synthetase. predicted role: biosynthetic; domain order AMP-binding - Condensation_DCL - AMP-binding - PP-binding - Condensation_DCL - AMP-binding - PP-binding - Condensation_DCL - PP-binding - Condensation_DCL - PP-binding - Condensation_DCL

References: doi:10.1038/s41467-023-38484-8

This cluster makes ferricrocin (MIBiG BGC0002884).

Compounds
- ferricrocin: SMILES CC1=[O+][Fe-3]2345ON1CCC[C@@H]1NC(=O)CNC(=O)[C@H](CO)NC(=O)CNC(=O)[C@H](CCCN(O2)C(C)=[O+]3)NC(=O)[C@H](CCCN(O4)C(C)=[O+]5)NC1=O; structure evidence: NMR [doi:10.1038/s41467-023-38484-8]